Organism: Homo sapiens

Regulation collected from pathway and interaction resources:
1. ATM (Serine-protein kinase ATM) acts on [this gene product] [SPIKE; PMID 17525332]
2. E2F4 (Transcription factor E2F4) regulates transcription of [this gene product] [ENCODE-proximal, HTRIdb; PMID 17531812]
3. Binding partners, no direction known: GRN [HuRI, IntAct; PMID 32296183, 32814053]; KRTAP4-12 [HPRD, SPIKE; PMID 16189514]

Intercellular roles and location: intracellular

Target: FAM76B
Identifier: Q5HYJ3
Protein name: Protein FAM76B